ETFA: pathway-derived functional interactions
Reactome functional interaction network. Organism: Homo sapiens.

- ETFA is acted on by [catalysis] ETFDH.
- ETFA is functionally linked, without direction, to [same complex] ETFB.